# Ectopic thyroid tissue (disorder)
Organism: Homo sapiens
Source: DisGeNet, disease

Members (2):
- NKX2-5, PAX8